Olfr1048 (MGI:MGI:3030882)
Organism: Mus musculus
Type: Gene Ontology causal activity model

Annotated activities:
- Or8k17 acts causally upstream of or within sensory perception of smell [sequence alignment: PMID 14611657]
- Or8k17 acts causally upstream of or within G protein-coupled receptor signaling pathway [sequence alignment: PMID 14611657]
- Or8k17 has olfactory receptor activity [sequence alignment: PMID 14611657]
Other statements:
- Or8k17 (located in membrane) [sequence alignment: PMID 14611657]